# M2
KEGG compound C14207
Also called: N-(3,5-Dichlorophenyl)-2-hydroxy-2-methyl-3-butenamide; 3',5'-Dichloro-2-hydroxy-2-methylbut-3-enanilide

Properties:
Formula: C11H11Cl2NO2
Exact mass: 259.0167
Mol weight: 260.1165

Cross-references:
CAS: 83792-61-4
PubChem: 7847017
ChEBI: 34827
NIKKAJI: J592.614I
